Caption: Schematic model of UHRF1 structure and its role in the regulation of the epigenetic code (DNA methylation and histone modifications). Through its SRA domain, UHRF1 interacts with DNMT1 and HDAC1. Using its PHD domain, UHRF1 may interact with the histone methyltransferase G9a and also with DNMT1. UHRF1 may be autoubiquitinated by its RING domain, encompassing an E3 ligase activity. By its interaction with HAUSP, UHRF1 may be protected from autoubiquitination. The TTD is involved in histone methylation reading with the subsequent recruitment of the histone methyltransferases G9a and Suv39H1. The UBL domain may be involved in the proteasome pathway. The question mark represents a putative interaction that requires further confirmation. SRA, SET- and RING-associated; DNMT1, DNA methyltransferase 1; HDAC1, histone deacetylase 1; PHD, plant homeodomain; RING, really interesting new gene; UHRF1, ubiquitin-like with PHD and RING finger domains 1; HUASP, herpesvirus-associated ubiquitin-specific protease; TTD, tandem Tudor domain; UBL, ubiquitin-like; Tip60, Tat-interacting protein 60; UB, ubiquitin.
Paper: Targeting microRNA/UHRF1 pathways as a novel strategy for cancer therapy. Hani Choudhry, et al. Oncol Lett. 2018 Jan;15(1):3-10. PMC5738699, F1
Pathway figure: Schematic model of UHRF1 structure and its role in the regulation of the epigenetic code (DNA methylation and histone modifications)
